Pathway figure: Hypothetical model of the signaling pathway of miR396-mediated salt stress tolerance
Paper: MicroRNA396-mediated alteration in plant development and salinity stress response in creeping bentgrass. Shuangrong Yuan, et al. Hortic Res. 2019;6:48. PMC6491569, F7
